2-deoxy-D-ribose 1-phosphate degradation in Staphylococcus aureus (strain COL)

Class: Carbohydrate degradation

Sub-pathway: D-glyceraldehyde 3-phosphate and acetaldehyde from 2-deoxy-alpha-D-ribose 1-phosphate
Step 1 of 2: Phosphopentomutase, gene deoB (SACOL0124), UniProt Q5HJM9, EC 5.4.2.7
  2-deoxy-alpha-D-ribose 1-phosphate = 2-deoxy-D-ribose 5-phosphate [RHEA:27658]
  alpha-D-ribose 1-phosphate = D-ribose 5-phosphate [RHEA:18793]
  Cofactors: Mn(2+)
  Location: Cytoplasm
  Function: Isomerase that catalyzes the conversion of deoxy-ribose 1-phosphate (dRib-1-P) and ribose 1-phosphate (Rib-1-P) to deoxy-ribose 5-phosphate (dRib-5-P) and ribose 5-phosphate (Rib-5-P), respectively.
  Evidence for the pathway: by sequence model
Step 2 of 2: Deoxyribose-phosphate aldolase 1, gene deoC1 (SACOL0123), UniProt Q5HJN0, EC 4.1.2.4
  2-deoxy-D-ribose 5-phosphate = D-glyceraldehyde 3-phosphate + acetaldehyde [RHEA:12821]
  Location: Cytoplasm
  Evidence for the pathway: by sequence model
Step 2 of 2: Deoxyribose-phosphate aldolase 2, gene deoC2 (SACOL2129), UniProt Q5HE63, EC 4.1.2.4
  2-deoxy-D-ribose 5-phosphate = D-glyceraldehyde 3-phosphate + acetaldehyde [RHEA:12821]
  Location: Cytoplasm
  Evidence for the pathway: by sequence model
